Methanogenesis from trimethylamine in Methanosarcina barkeri

Class: One-carbon metabolism

Member: Trimethylamine methyltransferase MttB, gene mttB, UniProt O93658, EC 2.1.1.250
  Co(I)-[trimethylamine-specific corrinoid protein] + trimethylamine + H(+) = methyl-Co(III)-[trimethylamine-specific corrinoid protein] + dimethylamine [RHEA:39287] PMID:9006042
  Evidence for the pathway: curator inference (PMID:10762254)
Member: Trimethylamine corrinoid protein, gene mttC, UniProt O93659
  Function: Acts probably as a methyl group carrier between MttB and either MtbA or MtaA.
  Evidence for the pathway: curator inference (PMID:10762254)
Member: [Co(II) methylated amine-specific corrinoid protein] reductase, gene ramA, UniProt B8Y445, EC 1.16.99.1
  2 Co(II)-[methylamine-specific corrinoid protein] + AH2 + ATP + H2O => 2 Co(I)-[methylamine-specific corrinoid protein] + A + ADP + phosphate + 3 H(+) [RHEA:65816] PMID:19043046
  2 Co(II)-[dimethylamine-specific corrinoid protein] + AH2 + ATP + H2O => 2 Co(I)-[dimethylamine-specific corrinoid protein] + A + ADP + phosphate + 3 H(+) [RHEA:65832] PMID:19043046
  2 Co(II)-[trimethylamine-specific corrinoid protein] + AH2 + ATP + H2O => 2 Co(I)-[trimethylamine-specific corrinoid protein] + A + ADP + phosphate + 3 H(+) [RHEA:65836] PMID:19043046
  Cofactors: [4Fe-4S] cluster
  Function: Reductase required for the activation of corrinoid-dependent methylamine methyltransferase reactions during methanogenesis (PubMed:19043046). Mediates the ATP-dependent reduction of corrinoid proteins from the inactive cobalt(II) state to the active cobalt(I) state (PubMed:19043046). Acts on the corrinoid proteins involved in methanogenesis from monomethylamine (MMA), dimethylamine (DMA) and trimethylamine (TMA), namely MtmC, MtbC and MttC, respectively (PubMed:19043046).
  Evidence for the pathway: experimental (PMID:19043046)
